CDP-diacylglycerol--glycerol-3-phosphate 3-phosphatidyltransferase, mitochondrial (gene PGS1, UniProt Q2KJ28, BMDBP00078) (part 13 of 16)

Organism: Bos taurus

Pathways
Cardiolipin Biosynthesis CL(20:4(5Z,8Z,11Z,14Z)/16:0/22:6(4Z,7Z,10Z,13Z,16Z,19Z)/16:0) (SMP0079792); Cardiolipin Biosynthesis CL(20:4(5Z,8Z,11Z,14Z)/16:0/22:6(4Z,7Z,10Z,13Z,16Z,19Z)/20:4(5Z,8Z,11Z,14Z)) (SMP0079793); Cardiolipin Biosynthesis CL(20:4(5Z,8Z,11Z,14Z)/16:0/22:6(4Z,7Z,10Z,13Z,16Z,19Z)/22:6(4Z,7Z,10Z,13Z,16Z,19Z)) (SMP0079794); Cardiolipin Biosynthesis CL(20:4(5Z,8Z,11Z,14Z)/16:1(9Z)/20:4(5Z,8Z,11Z,14Z)/16:1(9Z)) (SMP0079795); Cardiolipin Biosynthesis CL(20:4(5Z,8Z,11Z,14Z)/16:1(9Z)/20:4(5Z,8Z,11Z,14Z)/18:1(11Z)) (SMP0079796); Cardiolipin Biosynthesis CL(20:4(5Z,8Z,11Z,14Z)/16:1(9Z)/20:4(5Z,8Z,11Z,14Z)/18:1(9Z)) (SMP0079797); Cardiolipin Biosynthesis CL(20:4(5Z,8Z,11Z,14Z)/16:1(9Z)/20:4(5Z,8Z,11Z,14Z)/18:2(9Z,12Z)) (SMP0079798); Cardiolipin Biosynthesis CL(20:4(5Z,8Z,11Z,14Z)/16:1(9Z)/20:4(5Z,8Z,11Z,14Z)/20:4(5Z,8Z,11Z,14Z)) (SMP0079799); Cardiolipin Biosynthesis CL(20:4(5Z,8Z,11Z,14Z)/16:1(9Z)/20:4(5Z,8Z,11Z,14Z)/22:5(4Z,7Z,10Z,13Z,16Z)) (SMP0079800); Cardiolipin Biosynthesis CL(20:4(5Z,8Z,11Z,14Z)/16:1(9Z)/20:4(5Z,8Z,11Z,14Z)/22:5(7Z,10Z,13Z,16Z,19Z)) (SMP0079801); Cardiolipin Biosynthesis CL(20:4(5Z,8Z,11Z,14Z)/16:1(9Z)/20:4(5Z,8Z,11Z,14Z)/22:6(4Z,7Z,10Z,13Z,16Z,19Z)) (SMP0079802); Cardiolipin Biosynthesis CL(20:4(5Z,8Z,11Z,14Z)/16:1(9Z)/22:5(4Z,7Z,10Z,13Z,16Z)/16:1(9Z)) (SMP0079803); Cardiolipin Biosynthesis CL(20:4(5Z,8Z,11Z,14Z)/16:1(9Z)/22:5(4Z,7Z,10Z,13Z,16Z)/20:4(5Z,8Z,11Z,14Z)) (SMP0079804); Cardiolipin Biosynthesis CL(20:4(5Z,8Z,11Z,14Z)/16:1(9Z)/22:5(4Z,7Z,10Z,13Z,16Z)/22:5(4Z,7Z,10Z,13Z,16Z)) (SMP0079805); Cardiolipin Biosynthesis CL(20:4(5Z,8Z,11Z,14Z)/16:1(9Z)/22:5(4Z,7Z,10Z,13Z,16Z)/22:5(7Z,10Z,13Z,16Z,19Z)) (SMP0079806); Cardiolipin Biosynthesis CL(20:4(5Z,8Z,11Z,14Z)/16:1(9Z)/22:5(7Z,10Z,13Z,16Z,19Z)/16:1(9Z)) (SMP0079807); Cardiolipin Biosynthesis CL(20:4(5Z,8Z,11Z,14Z)/16:1(9Z)/22:5(7Z,10Z,13Z,16Z,19Z)/20:4(5Z,8Z,11Z,14Z)) (SMP0079808); Cardiolipin Biosynthesis CL(20:4(5Z,8Z,11Z,14Z)/16:1(9Z)/22:5(7Z,10Z,13Z,16Z,19Z)/22:5(4Z,7Z,10Z,13Z,16Z)) (SMP0079809); Cardiolipin Biosynthesis CL(20:4(5Z,8Z,11Z,14Z)/16:1(9Z)/22:5(7Z,10Z,13Z,16Z,19Z)/22:5(7Z,10Z,13Z,16Z,19Z)) (SMP0079810); Cardiolipin Biosynthesis CL(20:4(5Z,8Z,11Z,14Z)/16:1(9Z)/22:6(4Z,7Z,10Z,13Z,16Z,19Z)/16:1(9Z)) (SMP0079811); Cardiolipin Biosynthesis CL(20:4(5Z,8Z,11Z,14Z)/16:1(9Z)/22:6(4Z,7Z,10Z,13Z,16Z,19Z)/20:4(5Z,8Z,11Z,14Z)) (SMP0079812); Cardiolipin Biosynthesis CL(20:4(5Z,8Z,11Z,14Z)/16:1(9Z)/22:6(4Z,7Z,10Z,13Z,16Z,19Z)/22:6(4Z,7Z,10Z,13Z,16Z,19Z)) (SMP0079813); Cardiolipin Biosynthesis CL(20:4(5Z,8Z,11Z,14Z)/18:0/20:4(5Z,8Z,11Z,14Z)/16:1(9Z)) (SMP0079814); Cardiolipin Biosynthesis CL(20:4(5Z,8Z,11Z,14Z)/18:0/20:4(5Z,8Z,11Z,14Z)/18:0) (SMP0079815); Cardiolipin Biosynthesis CL(20:4(5Z,8Z,11Z,14Z)/18:0/20:4(5Z,8Z,11Z,14Z)/18:1(11Z)) (SMP0079816); Cardiolipin Biosynthesis CL(20:4(5Z,8Z,11Z,14Z)/18:0/20:4(5Z,8Z,11Z,14Z)/18:1(9Z)) (SMP0079817); Cardiolipin Biosynthesis CL(20:4(5Z,8Z,11Z,14Z)/18:0/20:4(5Z,8Z,11Z,14Z)/18:2(9Z,12Z)) (SMP0079818); Cardiolipin Biosynthesis CL(20:4(5Z,8Z,11Z,14Z)/18:0/20:4(5Z,8Z,11Z,14Z)/20:4(5Z,8Z,11Z,14Z)) (SMP0079819); Cardiolipin Biosynthesis CL(20:4(5Z,8Z,11Z,14Z)/18:0/20:4(5Z,8Z,11Z,14Z)/22:5(4Z,7Z,10Z,13Z,16Z)) (SMP0079820); Cardiolipin Biosynthesis CL(20:4(5Z,8Z,11Z,14Z)/18:0/20:4(5Z,8Z,11Z,14Z)/22:5(7Z,10Z,13Z,16Z,19Z)) (SMP0079821); Cardiolipin Biosynthesis CL(20:4(5Z,8Z,11Z,14Z)/18:0/20:4(5Z,8Z,11Z,14Z)/22:6(4Z,7Z,10Z,13Z,16Z,19Z)) (SMP0079822); Cardiolipin Biosynthesis CL(20:4(5Z,8Z,11Z,14Z)/18:0/22:5(4Z,7Z,10Z,13Z,16Z)/18:0) (SMP0079823); Cardiolipin Biosynthesis CL(20:4(5Z,8Z,11Z,14Z)/18:0/22:5(4Z,7Z,10Z,13Z,16Z)/20:4(5Z,8Z,11Z,14Z)) (SMP0079824); Cardiolipin Biosynthesis CL(20:4(5Z,8Z,11Z,14Z)/18:0/22:5(4Z,7Z,10Z,13Z,16Z)/22:5(4Z,7Z,10Z,13Z,16Z)) (SMP0079825); Cardiolipin Biosynthesis CL(20:4(5Z,8Z,11Z,14Z)/18:0/22:5(4Z,7Z,10Z,13Z,16Z)/22:5(7Z,10Z,13Z,16Z,19Z)) (SMP0079826); Cardiolipin Biosynthesis CL(20:4(5Z,8Z,11Z,14Z)/18:0/22:5(7Z,10Z,13Z,16Z,19Z)/18:0) (SMP0079827); Cardiolipin Biosynthesis CL(20:4(5Z,8Z,11Z,14Z)/18:0/22:5(7Z,10Z,13Z,16Z,19Z)/20:4(5Z,8Z,11Z,14Z)) (SMP0079828); Cardiolipin Biosynthesis CL(20:4(5Z,8Z,11Z,14Z)/18:0/22:5(7Z,10Z,13Z,16Z,19Z)/22:5(4Z,7Z,10Z,13Z,16Z)) (SMP0079829); Cardiolipin Biosynthesis CL(20:4(5Z,8Z,11Z,14Z)/18:0/22:5(7Z,10Z,13Z,16Z,19Z)/22:5(7Z,10Z,13Z,16Z,19Z)) (SMP0079830); Cardiolipin Biosynthesis CL(20:4(5Z,8Z,11Z,14Z)/18:0/22:6(4Z,7Z,10Z,13Z,16Z,19Z)/18:0) (SMP0079831); Cardiolipin Biosynthesis CL(20:4(5Z,8Z,11Z,14Z)/18:0/22:6(4Z,7Z,10Z,13Z,16Z,19Z)/20:4(5Z,8Z,11Z,14Z)) (SMP0079832); Cardiolipin Biosynthesis CL(20:4(5Z,8Z,11Z,14Z)/18:0/22:6(4Z,7Z,10Z,13Z,16Z,19Z)/22:6(4Z,7Z,10Z,13Z,16Z,19Z)) (SMP0079833); Cardiolipin Biosynthesis CL(20:4(5Z,8Z,11Z,14Z)/18:1(11Z)/20:4(5Z,8Z,11Z,14Z)/18:1(11Z)) (SMP0079834); Cardiolipin Biosynthesis CL(20:4(5Z,8Z,11Z,14Z)/18:1(11Z)/20:4(5Z,8Z,11Z,14Z)/18:1(9Z)) (SMP0079835); Cardiolipin Biosynthesis CL(20:4(5Z,8Z,11Z,14Z)/18:1(11Z)/20:4(5Z,8Z,11Z,14Z)/18:2(9Z,12Z)) (SMP0079836); Cardiolipin Biosynthesis CL(20:4(5Z,8Z,11Z,14Z)/18:1(11Z)/20:4(5Z,8Z,11Z,14Z)/20:4(5Z,8Z,11Z,14Z)) (SMP0079837); Cardiolipin Biosynthesis CL(20:4(5Z,8Z,11Z,14Z)/18:1(11Z)/20:4(5Z,8Z,11Z,14Z)/22:5(4Z,7Z,10Z,13Z,16Z)) (SMP0079838); Cardiolipin Biosynthesis CL(20:4(5Z,8Z,11Z,14Z)/18:1(11Z)/20:4(5Z,8Z,11Z,14Z)/22:5(7Z,10Z,13Z,16Z,19Z)) (SMP0079839); Cardiolipin Biosynthesis CL(20:4(5Z,8Z,11Z,14Z)/18:1(11Z)/20:4(5Z,8Z,11Z,14Z)/22:6(4Z,7Z,10Z,13Z,16Z,19Z)) (SMP0079840); Cardiolipin Biosynthesis CL(20:4(5Z,8Z,11Z,14Z)/18:1(11Z)/22:5(4Z,7Z,10Z,13Z,16Z)/18:1(11Z)) (SMP0079841); Cardiolipin Biosynthesis CL(20:4(5Z,8Z,11Z,14Z)/18:1(11Z)/22:5(4Z,7Z,10Z,13Z,16Z)/18:1(9Z)) (SMP0079842); Cardiolipin Biosynthesis CL(20:4(5Z,8Z,11Z,14Z)/18:1(11Z)/22:5(4Z,7Z,10Z,13Z,16Z)/20:4(5Z,8Z,11Z,14Z)) (SMP0079843); Cardiolipin Biosynthesis CL(20:4(5Z,8Z,11Z,14Z)/18:1(11Z)/22:5(4Z,7Z,10Z,13Z,16Z)/22:5(4Z,7Z,10Z,13Z,16Z)) (SMP0079844); Cardiolipin Biosynthesis CL(20:4(5Z,8Z,11Z,14Z)/18:1(11Z)/22:5(4Z,7Z,10Z,13Z,16Z)/22:5(7Z,10Z,13Z,16Z,19Z)) (SMP0079845); Cardiolipin Biosynthesis CL(20:4(5Z,8Z,11Z,14Z)/18:1(11Z)/22:5(7Z,10Z,13Z,16Z,19Z)/18:1(11Z)) (SMP0079846); Cardiolipin Biosynthesis CL(20:4(5Z,8Z,11Z,14Z)/18:1(11Z)/22:5(7Z,10Z,13Z,16Z,19Z)/18:1(9Z)) (SMP0079847); Cardiolipin Biosynthesis CL(20:4(5Z,8Z,11Z,14Z)/18:1(11Z)/22:5(7Z,10Z,13Z,16Z,19Z)/20:4(5Z,8Z,11Z,14Z)) (SMP0079848); Cardiolipin Biosynthesis CL(20:4(5Z,8Z,11Z,14Z)/18:1(11Z)/22:5(7Z,10Z,13Z,16Z,19Z)/22:5(4Z,7Z,10Z,13Z,16Z)) (SMP0079849); Cardiolipin Biosynthesis CL(20:4(5Z,8Z,11Z,14Z)/18:1(11Z)/22:5(7Z,10Z,13Z,16Z,19Z)/22:5(7Z,10Z,13Z,16Z,19Z)) (SMP0079850); Cardiolipin Biosynthesis CL(20:4(5Z,8Z,11Z,14Z)/18:1(11Z)/22:6(4Z,7Z,10Z,13Z,16Z,19Z)/18:1(11Z)) (SMP0079851); Cardiolipin Biosynthesis CL(20:4(5Z,8Z,11Z,14Z)/18:1(11Z)/22:6(4Z,7Z,10Z,13Z,16Z,19Z)/18:1(9Z)) (SMP0079852); Cardiolipin Biosynthesis CL(20:4(5Z,8Z,11Z,14Z)/18:1(11Z)/22:6(4Z,7Z,10Z,13Z,16Z,19Z)/20:4(5Z,8Z,11Z,14Z)) (SMP0079853); Cardiolipin Biosynthesis CL(20:4(5Z,8Z,11Z,14Z)/18:1(11Z)/22:6(4Z,7Z,10Z,13Z,16Z,19Z)/22:6(4Z,7Z,10Z,13Z,16Z,19Z)) (SMP0079854); Cardiolipin Biosynthesis CL(20:4(5Z,8Z,11Z,14Z)/18:1(9Z)/20:4(5Z,8Z,11Z,14Z)/18:1(9Z)) (SMP0079855); Cardiolipin Biosynthesis CL(20:4(5Z,8Z,11Z,14Z)/18:1(9Z)/20:4(5Z,8Z,11Z,14Z)/18:2(9Z,12Z)) (SMP0079856); Cardiolipin Biosynthesis CL(20:4(5Z,8Z,11Z,14Z)/18:1(9Z)/20:4(5Z,8Z,11Z,14Z)/20:4(5Z,8Z,11Z,14Z)) (SMP0079857); Cardiolipin Biosynthesis CL(20:4(5Z,8Z,11Z,14Z)/18:1(9Z)/20:4(5Z,8Z,11Z,14Z)/22:5(4Z,7Z,10Z,13Z,16Z)) (SMP0079858); Cardiolipin Biosynthesis CL(20:4(5Z,8Z,11Z,14Z)/18:1(9Z)/20:4(5Z,8Z,11Z,14Z)/22:5(7Z,10Z,13Z,16Z,19Z)) (SMP0079859); Cardiolipin Biosynthesis CL(20:4(5Z,8Z,11Z,14Z)/18:1(9Z)/20:4(5Z,8Z,11Z,14Z)/22:6(4Z,7Z,10Z,13Z,16Z,19Z)) (SMP0079860); Cardiolipin Biosynthesis CL(20:4(5Z,8Z,11Z,14Z)/18:1(9Z)/22:5(4Z,7Z,10Z,13Z,16Z)/18:1(11Z)) (SMP0079861); Cardiolipin Biosynthesis CL(20:4(5Z,8Z,11Z,14Z)/18:1(9Z)/22:5(4Z,7Z,10Z,13Z,16Z)/18:1(9Z)) (SMP0079862); Cardiolipin Biosynthesis CL(20:4(5Z,8Z,11Z,14Z)/18:1(9Z)/22:5(4Z,7Z,10Z,13Z,16Z)/20:4(5Z,8Z,11Z,14Z)) (SMP0079863); Cardiolipin Biosynthesis CL(20:4(5Z,8Z,11Z,14Z)/18:1(9Z)/22:5(4Z,7Z,10Z,13Z,16Z)/22:5(4Z,7Z,10Z,13Z,16Z)) (SMP0079864); Cardiolipin Biosynthesis CL(20:4(5Z,8Z,11Z,14Z)/18:1(9Z)/22:5(4Z,7Z,10Z,13Z,16Z)/22:5(7Z,10Z,13Z,16Z,19Z)) (SMP0079865); Cardiolipin Biosynthesis CL(20:4(5Z,8Z,11Z,14Z)/18:1(9Z)/22:5(7Z,10Z,13Z,16Z,19Z)/18:1(11Z)) (SMP0079866); Cardiolipin Biosynthesis CL(20:4(5Z,8Z,11Z,14Z)/18:1(9Z)/22:5(7Z,10Z,13Z,16Z,19Z)/18:1(9Z)) (SMP0079867); Cardiolipin Biosynthesis CL(20:4(5Z,8Z,11Z,14Z)/18:1(9Z)/22:5(7Z,10Z,13Z,16Z,19Z)/20:4(5Z,8Z,11Z,14Z)) (SMP0079868); Cardiolipin Biosynthesis CL(20:4(5Z,8Z,11Z,14Z)/18:1(9Z)/22:5(7Z,10Z,13Z,16Z,19Z)/22:5(4Z,7Z,10Z,13Z,16Z)) (SMP0079869); Cardiolipin Biosynthesis CL(20:4(5Z,8Z,11Z,14Z)/18:1(9Z)/22:5(7Z,10Z,13Z,16Z,19Z)/22:5(7Z,10Z,13Z,16Z,19Z)) (SMP0079870); Cardiolipin Biosynthesis CL(20:4(5Z,8Z,11Z,14Z)/18:1(9Z)/22:6(4Z,7Z,10Z,13Z,16Z,19Z)/18:1(11Z)) (SMP0079871); Cardiolipin Biosynthesis CL(20:4(5Z,8Z,11Z,14Z)/18:1(9Z)/22:6(4Z,7Z,10Z,13Z,16Z,19Z)/18:1(9Z)) (SMP0079872); Cardiolipin Biosynthesis CL(20:4(5Z,8Z,11Z,14Z)/18:1(9Z)/22:6(4Z,7Z,10Z,13Z,16Z,19Z)/20:4(5Z,8Z,11Z,14Z)) (SMP0079873); Cardiolipin Biosynthesis CL(20:4(5Z,8Z,11Z,14Z)/18:1(9Z)/22:6(4Z,7Z,10Z,13Z,16Z,19Z)/22:6(4Z,7Z,10Z,13Z,16Z,19Z)) (SMP0079874); Cardiolipin Biosynthesis CL(20:4(5Z,8Z,11Z,14Z)/18:2(9Z,12Z)/18:2(9Z,12Z)/18:2(9Z,12Z)) (SMP0079875); Cardiolipin Biosynthesis CL(20:4(5Z,8Z,11Z,14Z)/18:2(9Z,12Z)/20:4(5Z,8Z,11Z,14Z)/18:2(9Z,12Z)) (SMP0079876); Cardiolipin Biosynthesis CL(20:4(5Z,8Z,11Z,14Z)/18:2(9Z,12Z)/20:4(5Z,8Z,11Z,14Z)/20:4(5Z,8Z,11Z,14Z)) (SMP0079877); Cardiolipin Biosynthesis CL(20:4(5Z,8Z,11Z,14Z)/18:2(9Z,12Z)/20:4(5Z,8Z,11Z,14Z)/22:5(4Z,7Z,10Z,13Z,16Z)) (SMP0079878); Cardiolipin Biosynthesis CL(20:4(5Z,8Z,11Z,14Z)/18:2(9Z,12Z)/20:4(5Z,8Z,11Z,14Z)/22:5(7Z,10Z,13Z,16Z,19Z)) (SMP0079879); Cardiolipin Biosynthesis CL(20:4(5Z,8Z,11Z,14Z)/18:2(9Z,12Z)/20:4(5Z,8Z,11Z,14Z)/22:6(4Z,7Z,10Z,13Z,16Z,19Z)) (SMP0079880); Cardiolipin Biosynthesis CL(20:4(5Z,8Z,11Z,14Z)/18:2(9Z,12Z)/22:5(4Z,7Z,10Z,13Z,16Z)/18:2(9Z,12Z)) (SMP0079881); Cardiolipin Biosynthesis CL(20:4(5Z,8Z,11Z,14Z)/18:2(9Z,12Z)/22:5(4Z,7Z,10Z,13Z,16Z)/20:4(5Z,8Z,11Z,14Z)) (SMP0079882); Cardiolipin Biosynthesis CL(20:4(5Z,8Z,11Z,14Z)/18:2(9Z,12Z)/22:5(4Z,7Z,10Z,13Z,16Z)/22:5(4Z,7Z,10Z,13Z,16Z)) (SMP0079883); Cardiolipin Biosynthesis CL(20:4(5Z,8Z,11Z,14Z)/18:2(9Z,12Z)/22:5(4Z,7Z,10Z,13Z,16Z)/22:5(7Z,10Z,13Z,16Z,19Z)) (SMP0079884); Cardiolipin Biosynthesis CL(20:4(5Z,8Z,11Z,14Z)/18:2(9Z,12Z)/22:5(7Z,10Z,13Z,16Z,19Z)/18:2(9Z,12Z)) (SMP0079885); Cardiolipin Biosynthesis CL(20:4(5Z,8Z,11Z,14Z)/18:2(9Z,12Z)/22:5(7Z,10Z,13Z,16Z,19Z)/20:4(5Z,8Z,11Z,14Z)) (SMP0079886); Cardiolipin Biosynthesis CL(20:4(5Z,8Z,11Z,14Z)/18:2(9Z,12Z)/22:5(7Z,10Z,13Z,16Z,19Z)/22:5(4Z,7Z,10Z,13Z,16Z)) (SMP0079887); Cardiolipin Biosynthesis CL(20:4(5Z,8Z,11Z,14Z)/18:2(9Z,12Z)/22:5(7Z,10Z,13Z,16Z,19Z)/22:5(7Z,10Z,13Z,16Z,19Z)) (SMP0079888); Cardiolipin Biosynthesis CL(20:4(5Z,8Z,11Z,14Z)/18:2(9Z,12Z)/22:6(4Z,7Z,10Z,13Z,16Z,19Z)/18:2(9Z,12Z)) (SMP0079889); Cardiolipin Biosynthesis CL(20:4(5Z,8Z,11Z,14Z)/18:2(9Z,12Z)/22:6(4Z,7Z,10Z,13Z,16Z,19Z)/20:4(5Z,8Z,11Z,14Z)) (SMP0079890); Cardiolipin Biosynthesis CL(20:4(5Z,8Z,11Z,14Z)/18:2(9Z,12Z)/22:6(4Z,7Z,10Z,13Z,16Z,19Z)/22:6(4Z,7Z,10Z,13Z,16Z,19Z)) (SMP0079891); Cardiolipin Biosynthesis CL(20:4(5Z,8Z,11Z,14Z)/20:1(11Z)/18:2(9Z,12Z)/18:2(9Z,12Z)) (SMP0079892); Cardiolipin Biosynthesis CL(20:4(5Z,8Z,11Z,14Z)/20:2(11Z,14Z)/18:2(9Z,12Z)/18:2(9Z,12Z)) (SMP0079893); Cardiolipin Biosynthesis CL(20:4(5Z,8Z,11Z,14Z)/20:3(5Z,8Z,11Z)/18:2(9Z,12Z)/16:1(9Z)) (SMP0079894); Cardiolipin Biosynthesis CL(20:4(5Z,8Z,11Z,14Z)/20:3(5Z,8Z,11Z)/18:2(9Z,12Z)/18:2(9Z,12Z)) (SMP0079895); Cardiolipin Biosynthesis CL(20:4(5Z,8Z,11Z,14Z)/20:3(8Z,11Z,14Z)/18:2(9Z,12Z)/16:1(9Z)) (SMP0079896); Cardiolipin Biosynthesis CL(20:4(5Z,8Z,11Z,14Z)/20:3(8Z,11Z,14Z)/18:2(9Z,12Z)/18:2(9Z,12Z)) (SMP0079897); Cardiolipin Biosynthesis CL(20:4(5Z,8Z,11Z,14Z)/20:4(5Z,8Z,11Z,14Z)/18:1(11Z)/18:1(11Z)) (SMP0079898); Cardiolipin Biosynthesis CL(20:4(5Z,8Z,11Z,14Z)/20:4(5Z,8Z,11Z,14Z)/18:1(9Z)/18:1(9Z)) (SMP0079899); Cardiolipin Biosynthesis CL(20:4(5Z,8Z,11Z,14Z)/20:4(5Z,8Z,11Z,14Z)/18:2(9Z,12Z)/16:0) (SMP0079900); Cardiolipin Biosynthesis CL(20:4(5Z,8Z,11Z,14Z)/20:4(5Z,8Z,11Z,14Z)/20:4(5Z,8Z,11Z,14Z)/20:4(5Z,8Z,11Z,14Z)) (SMP0079901); Cardiolipin Biosynthesis CL(20:4(5Z,8Z,11Z,14Z)/20:4(5Z,8Z,11Z,14Z)/20:4(5Z,8Z,11Z,14Z)/22:5(4Z,7Z,10Z,13Z,16Z)) (SMP0079902); Cardiolipin Biosynthesis CL(20:4(5Z,8Z,11Z,14Z)/20:4(5Z,8Z,11Z,14Z)/20:4(5Z,8Z,11Z,14Z)/22:5(7Z,10Z,13Z,16Z,19Z)) (SMP0079903); Cardiolipin Biosynthesis CL(20:4(5Z,8Z,11Z,14Z)/20:4(5Z,8Z,11Z,14Z)/20:4(5Z,8Z,11Z,14Z)/22:6(4Z,7Z,10Z,13Z,16Z,19Z)) (SMP0079904); Cardiolipin Biosynthesis CL(20:4(5Z,8Z,11Z,14Z)/20:4(5Z,8Z,11Z,14Z)/22:5(4Z,7Z,10Z,13Z,16Z)/16:0) (SMP0079905); Cardiolipin Biosynthesis CL(20:4(5Z,8Z,11Z,14Z)/20:4(5Z,8Z,11Z,14Z)/22:5(4Z,7Z,10Z,13Z,16Z)/16:1(9Z)) (SMP0079906); Cardiolipin Biosynthesis CL(20:4(5Z,8Z,11Z,14Z)/20:4(5Z,8Z,11Z,14Z)/22:5(4Z,7Z,10Z,13Z,16Z)/18:0) (SMP0079907); Cardiolipin Biosynthesis CL(20:4(5Z,8Z,11Z,14Z)/20:4(5Z,8Z,11Z,14Z)/22:5(4Z,7Z,10Z,13Z,16Z)/18:1(11Z)) (SMP0079908); Cardiolipin Biosynthesis CL(20:4(5Z,8Z,11Z,14Z)/20:4(5Z,8Z,11Z,14Z)/22:5(4Z,7Z,10Z,13Z,16Z)/18:1(9Z)) (SMP0079909); Cardiolipin Biosynthesis CL(20:4(5Z,8Z,11Z,14Z)/20:4(5Z,8Z,11Z,14Z)/22:5(4Z,7Z,10Z,13Z,16Z)/18:2(9Z,12Z)) (SMP0079910); Cardiolipin Biosynthesis CL(20:4(5Z,8Z,11Z,14Z)/20:4(5Z,8Z,11Z,14Z)/22:5(4Z,7Z,10Z,13Z,16Z)/20:4(5Z,8Z,11Z,14Z)) (SMP0079911); Cardiolipin Biosynthesis CL(20:4(5Z,8Z,11Z,14Z)/20:4(5Z,8Z,11Z,14Z)/22:5(4Z,7Z,10Z,13Z,16Z)/22:5(4Z,7Z,10Z,13Z,16Z)) (SMP0079912); Cardiolipin Biosynthesis CL(20:4(5Z,8Z,11Z,14Z)/20:4(5Z,8Z,11Z,14Z)/22:5(4Z,7Z,10Z,13Z,16Z)/22:5(7Z,10Z,13Z,16Z,19Z)) (SMP0079913); Cardiolipin Biosynthesis CL(20:4(5Z,8Z,11Z,14Z)/20:4(5Z,8Z,11Z,14Z)/22:5(4Z,7Z,10Z,13Z,16Z)/22:6(4Z,7Z,10Z,13Z,16Z,19Z)) (SMP0079914); Cardiolipin Biosynthesis CL(20:4(5Z,8Z,11Z,14Z)/20:4(5Z,8Z,11Z,14Z)/22:5(7Z,10Z,13Z,16Z,19Z)/16:0) (SMP0079915); Cardiolipin Biosynthesis CL(20:4(5Z,8Z,11Z,14Z)/20:4(5Z,8Z,11Z,14Z)/22:5(7Z,10Z,13Z,16Z,19Z)/16:1(9Z)) (SMP0079916); Cardiolipin Biosynthesis CL(20:4(5Z,8Z,11Z,14Z)/20:4(5Z,8Z,11Z,14Z)/22:5(7Z,10Z,13Z,16Z,19Z)/18:0) (SMP0079917); Cardiolipin Biosynthesis CL(20:4(5Z,8Z,11Z,14Z)/20:4(5Z,8Z,11Z,14Z)/22:5(7Z,10Z,13Z,16Z,19Z)/18:1(11Z)) (SMP0079918); Cardiolipin Biosynthesis CL(20:4(5Z,8Z,11Z,14Z)/20:4(5Z,8Z,11Z,14Z)/22:5(7Z,10Z,13Z,16Z,19Z)/18:1(9Z)) (SMP0079919); Cardiolipin Biosynthesis CL(20:4(5Z,8Z,11Z,14Z)/20:4(5Z,8Z,11Z,14Z)/22:5(7Z,10Z,13Z,16Z,19Z)/18:2(9Z,12Z)) (SMP0079920); Cardiolipin Biosynthesis CL(20:4(5Z,8Z,11Z,14Z)/20:4(5Z,8Z,11Z,14Z)/22:5(7Z,10Z,13Z,16Z,19Z)/20:4(5Z,8Z,11Z,14Z)) (SMP0079921); Cardiolipin Biosynthesis CL(20:4(5Z,8Z,11Z,14Z)/20:4(5Z,8Z,11Z,14Z)/22:5(7Z,10Z,13Z,16Z,19Z)/22:5(4Z,7Z,10Z,13Z,16Z)) (SMP0079922); Cardiolipin Biosynthesis CL(20:4(5Z,8Z,11Z,14Z)/20:4(5Z,8Z,11Z,14Z)/22:5(7Z,10Z,13Z,16Z,19Z)/22:5(7Z,10Z,13Z,16Z,19Z)) (SMP0079923); Cardiolipin Biosynthesis CL(20:4(5Z,8Z,11Z,14Z)/20:4(5Z,8Z,11Z,14Z)/22:5(7Z,10Z,13Z,16Z,19Z)/22:6(4Z,7Z,10Z,13Z,16Z,19Z)) (SMP0079924); Cardiolipin Biosynthesis CL(20:4(5Z,8Z,11Z,14Z)/20:4(5Z,8Z,11Z,14Z)/22:6(4Z,7Z,10Z,13Z,16Z,19Z)/16:0) (SMP0079925); Cardiolipin Biosynthesis CL(20:4(5Z,8Z,11Z,14Z)/20:4(5Z,8Z,11Z,14Z)/22:6(4Z,7Z,10Z,13Z,16Z,19Z)/16:1(9Z)) (SMP0079926); Cardiolipin Biosynthesis CL(20:4(5Z,8Z,11Z,14Z)/20:4(5Z,8Z,11Z,14Z)/22:6(4Z,7Z,10Z,13Z,16Z,19Z)/18:0) (SMP0079927); Cardiolipin Biosynthesis CL(20:4(5Z,8Z,11Z,14Z)/20:4(5Z,8Z,11Z,14Z)/22:6(4Z,7Z,10Z,13Z,16Z,19Z)/18:1(11Z)) (SMP0079928); Cardiolipin Biosynthesis CL(20:4(5Z,8Z,11Z,14Z)/20:4(5Z,8Z,11Z,14Z)/22:6(4Z,7Z,10Z,13Z,16Z,19Z)/18:1(9Z)) (SMP0079929); Cardiolipin Biosynthesis CL(20:4(5Z,8Z,11Z,14Z)/20:4(5Z,8Z,11Z,14Z)/22:6(4Z,7Z,10Z,13Z,16Z,19Z)/18:2(9Z,12Z)) (SMP0079930); Cardiolipin Biosynthesis CL(20:4(5Z,8Z,11Z,14Z)/20:4(5Z,8Z,11Z,14Z)/22:6(4Z,7Z,10Z,13Z,16Z,19Z)/20:4(5Z,8Z,11Z,14Z)) (SMP0079931); Cardiolipin Biosynthesis CL(20:4(5Z,8Z,11Z,14Z)/20:4(5Z,8Z,11Z,14Z)/22:6(4Z,7Z,10Z,13Z,16Z,19Z)/22:5(4Z,7Z,10Z,13Z,16Z)) (SMP0079932); Cardiolipin Biosynthesis CL(20:4(5Z,8Z,11Z,14Z)/20:4(5Z,8Z,11Z,14Z)/22:6(4Z,7Z,10Z,13Z,16Z,19Z)/22:5(7Z,10Z,13Z,16Z,19Z)) (SMP0079933); Cardiolipin Biosynthesis CL(20:4(5Z,8Z,11Z,14Z)/20:4(5Z,8Z,11Z,14Z)/22:6(4Z,7Z,10Z,13Z,16Z,19Z)/22:6(4Z,7Z,10Z,13Z,16Z,19Z)) (SMP0079934); Cardiolipin Biosynthesis CL(20:4(5Z,8Z,11Z,14Z)/20:4(8Z,11Z,14Z,17Z)/18:2(9Z,12Z)/16:0) (SMP0079935); Cardiolipin Biosynthesis CL(20:4(5Z,8Z,11Z,14Z)/22:5(4Z,7Z,10Z,13Z,16Z)/20:4(5Z,8Z,11Z,14Z)/22:5(4Z,7Z,10Z,13Z,16Z)) (SMP0079936); Cardiolipin Biosynthesis CL(20:4(5Z,8Z,11Z,14Z)/22:5(4Z,7Z,10Z,13Z,16Z)/20:4(5Z,8Z,11Z,14Z)/22:5(7Z,10Z,13Z,16Z,19Z)) (SMP0079937); Cardiolipin Biosynthesis CL(20:4(5Z,8Z,11Z,14Z)/22:5(4Z,7Z,10Z,13Z,16Z)/20:4(5Z,8Z,11Z,14Z)/22:6(4Z,7Z,10Z,13Z,16Z,19Z)) (SMP0079938); Cardiolipin Biosynthesis CL(20:4(5Z,8Z,11Z,14Z)/22:5(4Z,7Z,10Z,13Z,16Z)/22:5(4Z,7Z,10Z,13Z,16Z)/16:0) (SMP0079939); Cardiolipin Biosynthesis CL(20:4(5Z,8Z,11Z,14Z)/22:5(4Z,7Z,10Z,13Z,16Z)/22:5(4Z,7Z,10Z,13Z,16Z)/16:1(9Z)) (SMP0079940); Cardiolipin Biosynthesis CL(20:4(5Z,8Z,11Z,14Z)/22:5(4Z,7Z,10Z,13Z,16Z)/22:5(4Z,7Z,10Z,13Z,16Z)/18:0) (SMP0079941); Cardiolipin Biosynthesis CL(20:4(5Z,8Z,11Z,14Z)/22:5(4Z,7Z,10Z,13Z,16Z)/22:5(4Z,7Z,10Z,13Z,16Z)/18:1(11Z)) (SMP0079942); Cardiolipin Biosynthesis CL(20:4(5Z,8Z,11Z,14Z)/22:5(4Z,7Z,10Z,13Z,16Z)/22:5(4Z,7Z,10Z,13Z,16Z)/18:1(9Z)) (SMP0079943); Cardiolipin Biosynthesis CL(20:4(5Z,8Z,11Z,14Z)/22:5(4Z,7Z,10Z,13Z,16Z)/22:5(4Z,7Z,10Z,13Z,16Z)/18:2(9Z,12Z)) (SMP0079944); Cardiolipin Biosynthesis CL(20:4(5Z,8Z,11Z,14Z)/22:5(4Z,7Z,10Z,13Z,16Z)/22:5(4Z,7Z,10Z,13Z,16Z)/20:4(5Z,8Z,11Z,14Z)) (SMP0079945); Cardiolipin Biosynthesis CL(20:4(5Z,8Z,11Z,14Z)/22:5(4Z,7Z,10Z,13Z,16Z)/22:5(4Z,7Z,10Z,13Z,16Z)/22:5(4Z,7Z,10Z,13Z,16Z)) (SMP0079946); Cardiolipin Biosynthesis CL(20:4(5Z,8Z,11Z,14Z)/22:5(4Z,7Z,10Z,13Z,16Z)/22:5(4Z,7Z,10Z,13Z,16Z)/22:5(7Z,10Z,13Z,16Z,19Z)) (SMP0079947); Cardiolipin Biosynthesis CL(20:4(5Z,8Z,11Z,14Z)/22:5(4Z,7Z,10Z,13Z,16Z)/22:5(4Z,7Z,10Z,13Z,16Z)/22:6(4Z,7Z,10Z,13Z,16Z,19Z)) (SMP0079948); Cardiolipin Biosynthesis CL(20:4(5Z,8Z,11Z,14Z)/22:5(4Z,7Z,10Z,13Z,16Z)/22:5(7Z,10Z,13Z,16Z,19Z)/16:0) (SMP0079949); Cardiolipin Biosynthesis CL(20:4(5Z,8Z,11Z,14Z)/22:5(4Z,7Z,10Z,13Z,16Z)/22:5(7Z,10Z,13Z,16Z,19Z)/16:1(9Z)) (SMP0079950); Cardiolipin Biosynthesis CL(20:4(5Z,8Z,11Z,14Z)/22:5(4Z,7Z,10Z,13Z,16Z)/22:5(7Z,10Z,13Z,16Z,19Z)/18:0) (SMP0079951); Cardiolipin Biosynthesis CL(20:4(5Z,8Z,11Z,14Z)/22:5(4Z,7Z,10Z,13Z,16Z)/22:5(7Z,10Z,13Z,16Z,19Z)/18:1(11Z)) (SMP0079952); Cardiolipin Biosynthesis CL(20:4(5Z,8Z,11Z,14Z)/22:5(4Z,7Z,10Z,13Z,16Z)/22:5(7Z,10Z,13Z,16Z,19Z)/18:1(9Z)) (SMP0079953); Cardiolipin Biosynthesis CL(20:4(5Z,8Z,11Z,14Z)/22:5(4Z,7Z,10Z,13Z,16Z)/22:5(7Z,10Z,13Z,16Z,19Z)/18:2(9Z,12Z)) (SMP0079954); Cardiolipin Biosynthesis CL(20:4(5Z,8Z,11Z,14Z)/22:5(4Z,7Z,10Z,13Z,16Z)/22:5(7Z,10Z,13Z,16Z,19Z)/20:4(5Z,8Z,11Z,14Z)) (SMP0079955); Cardiolipin Biosynthesis CL(20:4(5Z,8Z,11Z,14Z)/22:5(4Z,7Z,10Z,13Z,16Z)/22:5(7Z,10Z,13Z,16Z,19Z)/22:5(4Z,7Z,10Z,13Z,16Z)) (SMP0079956); Cardiolipin Biosynthesis CL(20:4(5Z,8Z,11Z,14Z)/22:5(4Z,7Z,10Z,13Z,16Z)/22:5(7Z,10Z,13Z,16Z,19Z)/22:5(7Z,10Z,13Z,16Z,19Z)) (SMP0079957); Cardiolipin Biosynthesis CL(20:4(5Z,8Z,11Z,14Z)/22:5(4Z,7Z,10Z,13Z,16Z)/22:5(7Z,10Z,13Z,16Z,19Z)/22:6(4Z,7Z,10Z,13Z,16Z,19Z)) (SMP0079958); Cardiolipin Biosynthesis CL(20:4(5Z,8Z,11Z,14Z)/22:5(4Z,7Z,10Z,13Z,16Z)/22:6(4Z,7Z,10Z,13Z,16Z,19Z)/20:4(5Z,8Z,11Z,14Z)) (SMP0079959); Cardiolipin Biosynthesis CL(20:4(5Z,8Z,11Z,14Z)/22:5(4Z,7Z,10Z,13Z,16Z)/22:6(4Z,7Z,10Z,13Z,16Z,19Z)/22:5(4Z,7Z,10Z,13Z,16Z)) (SMP0079960); Cardiolipin Biosynthesis CL(20:4(5Z,8Z,11Z,14Z)/22:5(4Z,7Z,10Z,13Z,16Z)/22:6(4Z,7Z,10Z,13Z,16Z,19Z)/22:5(7Z,10Z,13Z,16Z,19Z)) (SMP0079961); Cardiolipin Biosynthesis CL(20:4(5Z,8Z,11Z,14Z)/22:5(4Z,7Z,10Z,13Z,16Z)/22:6(4Z,7Z,10Z,13Z,16Z,19Z)/22:6(4Z,7Z,10Z,13Z,16Z,19Z)) (SMP0079962); Cardiolipin Biosynthesis CL(20:4(5Z,8Z,11Z,14Z)/22:5(7Z,10Z,13Z,16Z,19Z)/20:4(5Z,8Z,11Z,14Z)/22:5(7Z,10Z,13Z,16Z,19Z)) (SMP0079963); Cardiolipin Biosynthesis CL(20:4(5Z,8Z,11Z,14Z)/22:5(7Z,10Z,13Z,16Z,19Z)/20:4(5Z,8Z,11Z,14Z)/22:6(4Z,7Z,10Z,13Z,16Z,19Z)) (SMP0079964); Cardiolipin Biosynthesis CL(20:4(5Z,8Z,11Z,14Z)/22:5(7Z,10Z,13Z,16Z,19Z)/22:5(4Z,7Z,10Z,13Z,16Z)/16:0) (SMP0079965); Cardiolipin Biosynthesis CL(20:4(5Z,8Z,11Z,14Z)/22:5(7Z,10Z,13Z,16Z,19Z)/22:5(4Z,7Z,10Z,13Z,16Z)/16:1(9Z)) (SMP0079966); Cardiolipin Biosynthesis CL(20:4(5Z,8Z,11Z,14Z)/22:5(7Z,10Z,13Z,16Z,19Z)/22:5(4Z,7Z,10Z,13Z,16Z)/18:0) (SMP0079967); Cardiolipin Biosynthesis CL(20:4(5Z,8Z,11Z,14Z)/22:5(7Z,10Z,13Z,16Z,19Z)/22:5(4Z,7Z,10Z,13Z,16Z)/18:1(11Z)) (SMP0079968); Cardiolipin Biosynthesis CL(20:4(5Z,8Z,11Z,14Z)/22:5(7Z,10Z,13Z,16Z,19Z)/22:5(4Z,7Z,10Z,13Z,16Z)/18:1(9Z)) (SMP0079969); Cardiolipin Biosynthesis CL(20:4(5Z,8Z,11Z,14Z)/22:5(7Z,10Z,13Z,16Z,19Z)/22:5(4Z,7Z,10Z,13Z,16Z)/18:2(9Z,12Z)) (SMP0079970); Cardiolipin Biosynthesis CL(20:4(5Z,8Z,11Z,14Z)/22:5(7Z,10Z,13Z,16Z,19Z)/22:5(4Z,7Z,10Z,13Z,16Z)/20:4(5Z,8Z,11Z,14Z)) (SMP0079971); Cardiolipin Biosynthesis CL(20:4(5Z,8Z,11Z,14Z)/22:5(7Z,10Z,13Z,16Z,19Z)/22:5(4Z,7Z,10Z,13Z,16Z)/22:5(4Z,7Z,10Z,13Z,16Z)) (SMP0079972); Cardiolipin Biosynthesis CL(20:4(5Z,8Z,11Z,14Z)/22:5(7Z,10Z,13Z,16Z,19Z)/22:5(4Z,7Z,10Z,13Z,16Z)/22:5(7Z,10Z,13Z,16Z,19Z)) (SMP0079973); Cardiolipin Biosynthesis CL(20:4(5Z,8Z,11Z,14Z)/22:5(7Z,10Z,13Z,16Z,19Z)/22:5(4Z,7Z,10Z,13Z,16Z)/22:6(4Z,7Z,10Z,13Z,16Z,19Z)) (SMP0079974); Cardiolipin Biosynthesis CL(20:4(5Z,8Z,11Z,14Z)/22:5(7Z,10Z,13Z,16Z,19Z)/22:5(7Z,10Z,13Z,16Z,19Z)/16:0) (SMP0079975); Cardiolipin Biosynthesis CL(20:4(5Z,8Z,11Z,14Z)/22:5(7Z,10Z,13Z,16Z,19Z)/22:5(7Z,10Z,13Z,16Z,19Z)/16:1(9Z)) (SMP0079976); Cardiolipin Biosynthesis CL(20:4(5Z,8Z,11Z,14Z)/22:5(7Z,10Z,13Z,16Z,19Z)/22:5(7Z,10Z,13Z,16Z,19Z)/18:0) (SMP0079977); Cardiolipin Biosynthesis CL(20:4(5Z,8Z,11Z,14Z)/22:5(7Z,10Z,13Z,16Z,19Z)/22:5(7Z,10Z,13Z,16Z,19Z)/18:1(11Z)) (SMP0079978); Cardiolipin Biosynthesis CL(20:4(5Z,8Z,11Z,14Z)/22:5(7Z,10Z,13Z,16Z,19Z)/22:5(7Z,10Z,13Z,16Z,19Z)/18:1(9Z)) (SMP0079979); Cardiolipin Biosynthesis CL(20:4(5Z,8Z,11Z,14Z)/22:5(7Z,10Z,13Z,16Z,19Z)/22:5(7Z,10Z,13Z,16Z,19Z)/18:2(9Z,12Z)) (SMP0079980); Cardiolipin Biosynthesis CL(20:4(5Z,8Z,11Z,14Z)/22:5(7Z,10Z,13Z,16Z,19Z)/22:5(7Z,10Z,13Z,16Z,19Z)/20:4(5Z,8Z,11Z,14Z)) (SMP0079981); Cardiolipin Biosynthesis CL(20:4(5Z,8Z,11Z,14Z)/22:5(7Z,10Z,13Z,16Z,19Z)/22:5(7Z,10Z,13Z,16Z,19Z)/22:5(4Z,7Z,10Z,13Z,16Z)) (SMP0079982); Cardiolipin Biosynthesis CL(20:4(5Z,8Z,11Z,14Z)/22:5(7Z,10Z,13Z,16Z,19Z)/22:5(7Z,10Z,13Z,16Z,19Z)/22:5(7Z,10Z,13Z,16Z,19Z)) (SMP0079983); Cardiolipin Biosynthesis CL(20:4(5Z,8Z,11Z,14Z)/22:5(7Z,10Z,13Z,16Z,19Z)/22:5(7Z,10Z,13Z,16Z,19Z)/22:6(4Z,7Z,10Z,13Z,16Z,19Z)) (SMP0079984); Cardiolipin Biosynthesis CL(20:4(5Z,8Z,11Z,14Z)/22:5(7Z,10Z,13Z,16Z,19Z)/22:6(4Z,7Z,10Z,13Z,16Z,19Z)/20:4(5Z,8Z,11Z,14Z)) (SMP0079985); Cardiolipin Biosynthesis CL(20:4(5Z,8Z,11Z,14Z)/22:5(7Z,10Z,13Z,16Z,19Z)/22:6(4Z,7Z,10Z,13Z,16Z,19Z)/22:5(4Z,7Z,10Z,13Z,16Z)) (SMP0079986); Cardiolipin Biosynthesis CL(20:4(5Z,8Z,11Z,14Z)/22:5(7Z,10Z,13Z,16Z,19Z)/22:6(4Z,7Z,10Z,13Z,16Z,19Z)/22:5(7Z,10Z,13Z,16Z,19Z)) (SMP0079987); Cardiolipin Biosynthesis CL(20:4(5Z,8Z,11Z,14Z)/22:5(7Z,10Z,13Z,16Z,19Z)/22:6(4Z,7Z,10Z,13Z,16Z,19Z)/22:6(4Z,7Z,10Z,13Z,16Z,19Z)) (SMP0079988); Cardiolipin Biosynthesis CL(20:4(5Z,8Z,11Z,14Z)/22:6(4Z,7Z,10Z,13Z,16Z,19Z)/20:4(5Z,8Z,11Z,14Z)/22:6(4Z,7Z,10Z,13Z,16Z,19Z)) (SMP0079989); Cardiolipin Biosynthesis CL(20:4(5Z,8Z,11Z,14Z)/22:6(4Z,7Z,10Z,13Z,16Z,19Z)/22:5(4Z,7Z,10Z,13Z,16Z)/20:4(5Z,8Z,11Z,14Z)) (SMP0079990); Cardiolipin Biosynthesis CL(20:4(5Z,8Z,11Z,14Z)/22:6(4Z,7Z,10Z,13Z,16Z,19Z)/22:5(4Z,7Z,10Z,13Z,16Z)/22:5(4Z,7Z,10Z,13Z,16Z)) (SMP0079991)